# TWIST2
Organism: Homo sapiens

Complexes listed under this subunit:
1. HT_DM_Cluster351: TWIST1, TWIST2, NMNAT3, NMNAT1 [Compleat; PMID 22036573]